Pathway figure: VPS4B downregulation increases the expression of mitochondrial fatty acid Beta-oxidation related proteins and down regulates the expression of glycolysis related proteins in SKBR3 cells
Paper: An Internal Standard-Assisted Synthesis and Degradation Proteomic Approach Reveals the Potential Linkage between VPS4B Depletion and Activation of Fatty Acid β-Oxidation in Breast Cancer Cells. Zhongping Liao, et al. Int J Proteomics. 2013;2013:291415. PMC3575666, F4
Text mining of the figure suggests these Homo sapiens genes: HK1, HK2, ALDOA, ALDOC, GAPDH, ACADM, PGK1, FASN, ENO1, HADHA, LDHA, PDHX, LDHB, HADHB, MDH2, CS, ACLY, FH, SUCLA2, IDH3A, IDH3B

Caption: VPS4B downregulation increases the expression of mitochondrial fatty acid β-oxidation related proteins and down regulates the expression of glycolysis related proteins in SKBR3 cells. The energy metabolism pathway was adapted from the Kyoto Encyclopedia of Genes and Genomes (KEGG) []. Colors represent the ratios of relative protein abundance at 24 hr (shaded ellipses), protein synthesis rate (shaded upper rectangles), and protein degradation rate constant (shaded lower rectangles) in SKBR3_shVPS4B versus SKBR3 cells. Red color represents protein with increased expression and green color represents protein with decreased expression.
